iJB785: Sulfolipid biosynthesis
Organism: Synechococcus elongatus PCC 7942
3 reactions and 2 genes.

1. UDP-6-sulfo-6-deoxyglucose sulfohydrolase, EC 3.13.1.1
   H+ + Sulfite + UDPglucose -> H2O + UDP-6-sulfoquinovose  (cytosol)
   Genes: SYNPCC7942_RS02940

2. Sulfoquinovosyldiacylglycerol synthase(16:0/16:0)
   1,2-Diacyl-sn-glycerol (dihexadecanoyl, n-C16:0) + UDP-6-sulfoquinovose -> H+ + Sulfoquinovosyldiacylglycerol (n-C16 0) + UDP  (cytosol)
   Genes: SYNPCC7942_RS02945

3. Sulfoquinovosyldiacylglycerol synthase(16:1(9Z)/16:0)
   1,2-Diacyl-sn-glycerol(16:1(9Z)/16:0) + UDP-6-sulfoquinovose -> H+ + Sulfoquinovosyl diacylglycerol(16:1(9Z)/16:0) + UDP  (cytosol)
   Genes: SYNPCC7942_RS02945

Genes: SYNPCC7942_RS02940, SYNPCC7942_RS02945